Equation: dGDP + [thioredoxin]-disulfide + H2O = [thioredoxin]-dithiol + GDP
Left side:
- dGDP [dGDP(3−)]: CHEBI:58595; formula C10H12N5O10P2, charge -3; SMILES Nc1nc2c(ncn2[C@H]2C[C@H](O)[C@@H](COP(=O)([O-])OP(=O)([O-])[O-])O2)c(=O)[nH]1
- [thioredoxin]-disulfide: GENERIC:10700; reactive part L-cystine residue (CHEBI:50058, position n/n+3)
- H2O [water]: CHEBI:15377; formula H2O, charge 0; SMILES O
Right side:
- [thioredoxin]-dithiol: GENERIC:10698; reactive part L-cysteine residue (CHEBI:29950, position n); reactive part L-cysteine residue (CHEBI:29950, position n+3)
- GDP [GDP(3−)]: CHEBI:58189; formula C10H12N5O11P2, charge -3; SMILES Nc1nc2c(ncn2[C@@H]2O[C@H](COP(=O)([O-])OP(=O)([O-])[O-])[C@@H](O)[C@H]2O)c(=O)[nH]1
Reaction SMILES (left to right): N/C1=N/C2=C(N=CN2[C@H]2C[C@H](O)[C@@H](COP(=O)([O-])OP(=O)([O-])[O-])O2)C(=O)N1.*N[C@@H](CSSC[C@H](N*)C(*)=O)C(*)=O.[H]O[H]>>*N[C@@H](CS)C(*)=O.*N[C@@H](CS)C(*)=O.NC1=NC2=C(N=CN2[C@@H]2O[C@H](COP(=O)([O-])OP(=O)([O-])[O-])[C@@H](O)[C@H]2O)C(=O)N1
Status: approved, chemically balanced.
Specific form of: a 2'-deoxyribonucleoside 5'-diphosphate + [thioredoxin]-disulfide + H2O = a ribonucleoside 5'-diphosphate + [thioredoxin]-dithiol (RHEA:23252)

Enzymes curated in Swiss-Prot (14 proteins, 7 organisms):
- Danio rerio (Zebrafish) (Brachydanio rerio): rrm1 (P79732; physiological direction right-to-left; by similarity); rrm2 (P79733; physiological direction right-to-left; by similarity)
- Homo sapiens (Human): RRM1 (P23921; physiological direction right-to-left; curator inference; PMID:21336276); RRM2 (P31350; physiological direction right-to-left; by similarity); RRM2B (Q7LG56; physiological direction right-to-left; by similarity)
- Macaca fascicularis (Crab-eating macaque) (Cynomolgus monkey): RRM2B (Q4R741; physiological direction right-to-left; by similarity); RRM2 (Q4R7Q7; physiological direction right-to-left; by similarity)
- Mesocricetus auratus (Golden hamster): RRM2 (Q60561; physiological direction right-to-left; by similarity)
- Mus musculus (Mouse): Rrm1 (P07742; physiological direction right-to-left; by similarity); Rrm2 (P11157; physiological direction right-to-left; by similarity); Rrm2b (Q6PEE3; physiological direction right-to-left; by similarity)
- Pongo abelii (Sumatran orangutan) (Pongo pygmaeus abelii): RRM1 (Q5R919; physiological direction right-to-left; by similarity); RRM2B (Q5R9G0; physiological direction right-to-left; by similarity)
- Rattus norvegicus (Rat): Rrm2 (Q4KLN6; physiological direction right-to-left; by similarity)

Literature: PMID:16376858

Enzyme classification: EC 1.17.4.1, ribonucleoside-diphosphate reductase
Gene Ontology function: GO:0004748 ribonucleoside-diphosphate reductase activity, thioredoxin disulfide as acceptor
Cross-references: EcoCyc GDPREDUCT-RXN; MetaCyc GDPREDUCT-RXN; KEGG R02019
Rhea entry RHEA:28030.
